Relations of Homo sapiens RGL3 in Comparative Toxicogenomics Database, through Pathway Commons
Pathway Commons computed the links between genes from records about chemicals. Many just mean that two genes share a chemical or a treatment in the cited papers.

RGL3 has its expression controlled by NOG [PMID 27188386]; PPARA [PMID 19710929]; TGFB1 [PMID 30165855].
RGL3 is affected by 17beta-estradiol [PMID 30165855]; Aflatoxin B2 alpha [PMID 30157460]; Arsenic [PMID 24525453]; CGP 52608 [PMID 28238834]; all-trans-retinoic acid [PMID 21934132]; benzo[a]pyrene [PMID 20106945, 27901495, 30157460]; benzo[e]pyrene [PMID 30157460]; bisphenol A [PMID 31601247]; butanal [PMID 26079696]; caffeine [PMID 35688186]; cisplatin [PMID 27392435]; dorsomorphin [PMID 27188386]; entinostat [PMID 26272509, 27188386]; methapyrilene [PMID 30157460]; methylmercury chloride [PMID 28001369]; ozone [PMID 35430440]; phenylmercury acetate [PMID 27188386]; pirinixic acid [PMID 19710929]; sunitinib [PMID 31533062]; testosterone [PMID 33359661]; triclosan [PMID 30510588]; valproic acid [PMID 26272509, 27188386].
RGL3 is in a complex with RORA.